A drug

Properties
- Formula: C3567H5645N921O1261S12P4
- Exact mass: 82067.1507
- Mol weight: 82116.09
- Type: Peptide Enzyme replacement therapy product
- Sequence: AEAPHLVHVD AARALWPLRR FWRSTGFCPP LPHSQADQYV LSWDQQLNLA YVGAVPHRGI KQVRTHWLLE LVTTRGSTGR GLSYNFTHLD GYLDLLRENQ LLPGFELMGS ASGHFTDFED KQQVFEWKDL VSSLARRYIG RYGLAHVSKW NFETWNEPDH HDFDNVSMTM QGFLNYYDAC SEGLRAASPA LRLGGPGDSF HTPPRSPLSW GLLRHCHDGT NFFTGEAGVR LDYISLHRKG ARSSISILEQ EKVVAQQIRQ LFPKFADTPI YNDEADPLVG WSLPQPWRAD VTYAAMVVKV IAQHQNLLLA NTTSAFPYAL LSNDNAFLSY HPHPFAQRTL TARFQVNNTR PPHVQLLRKP VLTAMGLLAL LDEEQLWAEV SQAGTVLDSN HTVGVLASAH RPQGPADAWR AAVLIYASDD TRAHPNRSVA VTLRLRGVPP GPGLVYVTRY LDNGLCSPDG EWRRLGRPVF PTAEQFRRMR AAEDPVAAAP RPLPAGGRLT LRPALRLPSL LLVHVCARPE KPPGQVTRLR ALPLTQGQLV LVWSDEHVGS KCLWTYEIQF SQDGKAYTPV SRKPSTFNLF VFSPDTGAVS GSYRVRALDY WARPGPFSDP VPYLEVPVPR GPPSPGNP

Efficacy
- Lysosomal storage disease treatment, Enzyme replacement (L-iduronidase)

Diseases
- Mucopolysaccharidosis I

Targets
- IDUA* [HSA_VAR:3425v1]

Pathways of the targets
- Glycosaminoglycan degradation (hsa00531)
- Lysosome biogenesis (hsa04142)

Networks
- Glycosaminoglycan degradation (nt06012)

This drug is Laronidase (USAN).
KEGG drug D04670
Also called: Laronidase (genetical recombination) (JAN); Aldurazyme (TN)

Classification
- Anatomical Therapeutic Chemical (ATC) classification > A ALIMENTARY TRACT AND METABOLISM > A16 OTHER ALIMENTARY TRACT AND METABOLISM PRODUCTS > A16A OTHER ALIMENTARY TRACT AND METABOLISM PRODUCTS > A16AB Enzymes > A16AB05 Laronidase
- USP drug classification > Genetic, Enzyme, or Protein Disorder: Replacement, Modifiers, Treatment > Laronidase
- Therapeutic category of drugs in Japan > 3  Agents affecting metabolism > 39  Other agents affecting metabolism > 395  Enzyme preparations > 3959  Others
- Target-based classification of drugs > Enzymes > Hydrolases (EC3) > Glycosidases > IDUA* [HSA_VAR:3425v1]
- New drug approvals in Europe [br08329.html] > European public assessment reports (EPAR) authorised medicine
- New drug approvals in Japan [br08318.html] > Drugs with new active ingredients
- Pharmacogenomic biomarkers [br08341.html] > Germline mutations in genetic disorder treatments

Comment
- Therapeutic category: 3959
- ATC code: A16AB05
- Product: D04670<JP/US>

Cross-references
- CAS: 210589-09-6
- PubChem: 47206509
